Relations of Homo sapiens TH in PathBank, through Pathway Commons
Pathway Commons derived these pairs by rule from the database's reactions. Any PMIDs belong to those reactions, and may not test the pair.

TH catalyses a step that follows the step catalysed by TAT.
TH catalyses a step that precedes the step catalysed by TYR [PMID 6127111, 12210722].